Illustration of Altered Glucose Dependency in Drug-Resistant Cancer Cells
The Illustration of Altered Glucose Dependency in Drug-Resistant Cancer Cells. Kausik Bishayee, et al. Int J Mol Sci. 2023 Sep;24(18):13928. PMC10530558, F6

Cancer cells utilize glucose through aerobic glycolysis and the pentose phosphate pathway; both pathways are interlinked and dominant in cancer cells. Aerobic glycolysis is meant to produce fast energy, and the pentose phosphate pathway is used for the biosynthesis of nucleotides and lipids. NADPH and pyruvate can act as antioxidants to regulate ROS generation and evade apoptosis in cancer cells. Inhibition of glycolysis reduces acetyl-CoA production, which could be compensated for by the fatty acid oxidation pathway. Alternatively, inhibition of glycolysis activates the compensatory glutamate pathway. The glutamate pathway has an antioxidative role and can supplement α-ketoglutarate into the TCA cycle. Cancer cells modify metabolic pathways to fulfill their metabolic needs. The alternative pathway activations sustain metabolic homeostasis, which helps in developing drug resistance. Therefore, targeting multiple metabolic pathways is attracting attention for cancer therapy. The pathway inhibitors are indicated in red and enzymes are in blue letters (acronyms: GLUT: glucose transporters, MTC: monocarboxylate transporters, TCA cycle: tricarboxylic acid cycle, α-KG: alpha ketoglutarate, SLC1A5: solute carrier family 1 member 5, HK: hexokinase, PGI: phosphor glucose isomerase/phosphor glucoisomerase, LDHA/B: lactate dehydrogenase A/B, PDH: pyruvate dehydrogenase, PDK: pyruvate dehydrogenase kinase, PPP: pentose phosphate pathway, FAO: fatty acid oxidation, G6PD: glucose 6-phosphate dehydrogenase, F-6-P: fructose-6-phosphate, R-5-P: ribose 5-phosphate, G-3-P: glyceraldehyde 3-phosphate, 6PGD: 6-phosphogluconate dehydrogenase, 6-PG: 6-phosphogluconate dehydrogenase, GLS: glutaminase, FCCP: carbonyl cyanide p-(tri-fluromethoxy) phenyl-hydrazone, OXPHOS: oxidative phosphorylation, ROS: reactive oxygen species, ATP: adenosine triphosphate, ADP: adenosine diphosphate) (This figure was drawn using the Bio Render app).

Candidate Homo sapiens genes, from OCR of the figure and alias matching: G6PD, ACY1, SLC1A5
